# Adenylosuccinate lyase (purB, PA2629); also called ASL, Adenylosuccinase, ASase

Organism: Pseudomonas aeruginosa PAO1
General function: Involved in N6-(1,2-dicarboxyethyl)AMP AMP-lyase (fumarate-forming) activity
Specific function: N(6)-(1,2-dicarboxyethyl)AMP = fumarate + AMP

## Reactions
N(6)-(1,2-dicarboxyethyl)AMP => Fumaric acid + Adenosine monophosphate

## Metabolites
Adenosine monophosphate; Adenylsuccinic acid; AICAR; Fumaric acid; Phosphoribosyl formamidocarboxamide; SAICAR

## Gene Ontology
Function: amidine-lyase activity; carbon-nitrogen lyase activity; catalytic activity; lyase activity; N6-(1,2-dicarboxyethyl)AMP AMP-lyase (fumarate-forming) activity
Process: cellular nitrogen compound metabolic process; IMP biosynthetic process; metabolic process; nitrogen compound metabolic process; nucleobase, nucleoside and nucleotide metabolic process; nucleobase, nucleoside, nucleotide and nucleic acid metabolic process; nucleoside phosphate metabolic process; nucleotide metabolic process; purine nucleoside monophosphate biosynthetic process; purine nucleotide biosynthetic process; purine nucleotide metabolic process; purine ribonucleoside monophosphate biosynthetic process; purine ribonucleotide biosynthetic process